Compound: (5R)-6-Hydroxy-5-isopropenyl-2-methylhexanoate
KEGG compound C11406

[Properties]
- Formula: C10H18O3
- Exact mass: 186.1256
- Mol weight: 186.25

[Reactions]
- (3S,6R)-6-Isopropenyl-3-methyl-2-oxo-oxepanone + H2O <=> (5R)-6-Hydroxy-5-isopropenyl-2-methylhexanoate (R06391, EC 3.1.1.83)

[Pathways]
- Limonene and pinene degradation (map00903)

[Cross-references]
- PubChem: 13580
- ChEBI: 241
- J-GLOBAL: J2.774.315C
